Organism: Edwardsiella ictaluri (strain 93-146)

Sub-pathway: D-fructose 6-phosphate from N-acetylneuraminate
Step 3 of 5: N-acetylmannosamine-6-phosphate 2-epimerase, gene nanE (NT01EI_0599), UniProt C5B754, EC 5.1.3.9
  an N-acyl-D-mannosamine 6-phosphate => an N-acyl-D-glucosamine 6-phosphate [RHEA:23932]
  aldehydo-N-acetyl-D-mannosamine 6-phosphate => N-acetyl-D-glucosamine 6-phosphate [RHEA:25257]
  Evidence for the pathway: by sequence model
Step 5 of 5: Glucosamine-6-phosphate deaminase, gene nagB (NT01EI_2908), UniProt C5BGA6, EC 3.5.99.6
  alpha-D-glucosamine 6-phosphate + H2O = beta-D-fructose 6-phosphate + NH4(+) [RHEA:12172]
  Regulation: Allosterically activated by N-acetylglucosamine 6-phosphate (GlcNAc6P).
  Evidence for the pathway: by sequence model

Pathway: N-acetylneuraminate degradation (amino-sugar metabolism) in Edwardsiella ictaluri (strain 93-146).
